Kidney
Organism: Homo sapiens
Source: UniProt tissue, tissue

Members (2513):
- 2, A4GALT, AACS, AADAT, AAMP, AASDHPPT, AATF, ABAT, ABCA2, ABCA3, ABCA5, ABCB1, ABCB10, ABCC2, ABCC3, ABCC6, ABHD14B, ABI3, ABTB1, ACAD10, ACAD11, ACAD8, ACAD9, ACADVL, ACAP1, ACE, ACE2, ACKR3, ACOT11, ACOT2, ACOT4, ACOX2, ACP3, ACP6, ACSL1, ACSM5, ACTR3C, ACVR1B, ACY1, ADA2, ADAM12, ADAM17, ADAMTS15, ADAMTS16, ADAMTS17, ADAMTS18, ADAMTS7, ADAMTS8, ADAMTSL4, ADAP2
- ADARB1, ADCY10, ADCY3, ADCY9, ADGRE2, ADGRF1, ADGRF2P, ADGRG2, ADI1, ADIPOR1, ADIPOR2, ADIRF, ADK, ADNP, ADRA1A, AFAP1L2, AGK, AGL, AGMAT, AGPAT1, AGPAT3, AGR2, AGRN, AGRP, AGTRAP, AGXT2, AHR, AHRR, AHSA1, AIFM2, AIG1, AK2, AK3, AK4, AK6, AKAP1, AKAP11, AKAP13, AKAP17A, AKAP8, AKR1A1, AKR1C3, AKR7A3, AKT3, ALDH1A3, ALDH1L1, ALDH3A1, ALDH3B1, ALDH4A1, ALDH5A1
- ALDH7A1, ALDH8A1, ALDH9A1, ALG10B, ALG5, ALS2CL, ANAPC11, ANGPTL1, ANGPTL3, ANGPTL4, ANKRD13C-DT, ANKRD2, ANKS4B, ANLN, ANO1, ANO10, ANO5, ANO9, ANP32A, ANP32E, ANTXR2, ANXA7, AOC1, AOC3, APAF1, APCDD1, APELA, APEX2, APH1A, APH1B, API5, APIP, APLNR, APLP2, APMAP, APOBR, APOD, APOE, APOL2, APOL3, APOM, APP, APPL2, APTX, AQP1, AQP11, AQP2, ARAP1, ARAP2, ARF6
- ARFGEF1, ARFGEF2, ARG2, ARHGAP19, ARHGAP24, ARHGAP28, ARHGAP29, ARHGAP6, ARHGAP8, ARHGEF10L, ARHGEF18, ARHGEF25, ARHGEF3, ARHGEF4, ARHGEF5, ARID1A, ARID1B, ARL1, ARL6IP1, ARMC10, ARMC3, ARRDC3, ARSD, ARSK, ARSL, ARTN, ARVCF, ASAH2, ASAP2, ASB8, ASB9, ASCL4, ASH1L, ASH2L, ASIC3, ASMTL, ASPA, ASPH, ASRGL1, ATG3, ATG7, ATIC, ATM, ATN1, ATOH8, ATP10A, ATP10D, ATP12A, ATP13A4, ATP2A2
- ATP2B2, ATP5F1A, ATP5F1C, ATP6AP2, ATP6V0A4, ATP6V0D2, ATP6V0E2, ATP6V1B1, ATP6V1B2, ATP6V1C2, ATP6V1E1, ATP6V1G1, ATP6V1G3, ATP7A, ATP7B, AUP1, AUTS2, AVEN, AVPR2, B3GALNT1, B3GALT4, B3GNT4, B3GNTL1, B4GALNT2, B4GALT4, B4GALT7, B4GAT1, BACE2, BANF1, BANF2, BARX1, BARX2, BATF, BAZ2A, BBOX1, BBS1, BBS4, BBS9, BCAS3, BCAS4, BCAT1, BCCIP, BCL2L10, BCL2L11, BCL2L12, BCO1, BCO2, BEND3, BEX4, BFAR
- BHLHE41, BHMT, BHMT2, BICRA, BIRC3, BLCAP, BLNK, BMAL2, BMP2, BMP4, BMP7, BNIP1, BOC, BPHL, BPNT1, BPTF, BRCC3, BRD8, BRDT, BRI3BP, BRINP1, BSND, BST1, BST2, BTBD10, BTBD9, BTN2A1, BTN2A2, BTNL2, BUD23, C11orf24, C1D, C1GALT1, C1GALT1C1, C1QL3, C1QL4, C1RL, C1orf52, C4A, C4B, C4orf46, C4orf54, C8orf17, C9orf72, CA12, CA14, CA5B, CACNA1A, CACNA1E, CACNA1G
- CACNA1H, CACNA2D2, CACNA2D3, CACNB4, CADM4, CADPS2, CALU, CAMK1G, CAMK2N2, CAMKMT, CAMTA1, CAPS2, CARD10, CARD19, CARD8, CARMIL1, CARNMT1, CASK, CASP1, CASP10, CASP2, CASP3, CASP7, CASR, CAV1, CAVIN2, CAVIN3, CBFA2T2, CBLB, CBR1, CBR3, CBR4, CBS, CBY1, CC2D2A, CCDC30, CCDC50, CCDC8, CCHCR1, CCKBR, CCL19, CCN4, CCNB1IP1, CCNC, CCNE2, CCNF, CCNG1, CCNI, CD109, CD200R1
- CD274, CD300LF, CD38, CDC37L1, CDC42BPA, CDC73, CDCA4, CDCP1, CDH10, CDH16, CDH17, CDH6, CDHR2, CDHR5, CDIP1, CDIPT, CDK14, CDK5RAP1, CDK5RAP2, CDK5RAP3, CDKL1, CDKL2, CDKL5, CDKN1B, CDKN1C, CDRT15, CDRT4, CDS2, CEACAM19, CEACAM3, CEBPB, CECR2, CELF2, CELF6, CEP126, CEP20, CEP350, CEP43, CERK, CERKL, CERS2, CFAP251, CFAP69, CFLAR, CGN, CHCHD3, CHERP, CHMP1B, CHMP2B, CHMP3
- CHMP4A, CHMP4B, CHMP4C, CHN2, CHP1, CHPF, CHPT1, CHRAC1, CHRDL2, CHRNA1, CHST10, CHST13, CHSY1, CIDEB, CIDEC, CISD2, CISH, CKAP2, CKAP5, CLCA1, CLCA2, CLCN5, CLCN6, CLCN7, CLDN1, CLDN10, CLDN14, CLDN16, CLDN17, CLDN7, CLEC12B, CLIC1, CLIC2, CLIC3, CLIC4, CLIC6, CLK4, CLMP, CLOCK, CLPP, CLPX, CLSTN1, CLSTN3, CLTRN, CLU, CMAS, CMIP, CMKLR1, CNBP, CNDP2
- CNIH1, CNNM2, CNOT1, CNOT2, CNOT3, CNTN1, CNTN4, CNTN5, COASY, COL12A1, COL15A1, COL18A1, COL20A1, COL21A1, COL4A3, COL4A4, COL4A5, COL8A1, COL8A2, COLEC11, COLEC12, COMMD1, COMMD5, COMMD6, COTL1, COX6A2, CPA4, CPAMD8, CPNE6, CPQ, CPT1A, CPT1B, CPTP, CPVL, CRADD, CRAT, CRB2, CRB3, CREBZF, CRELD1, CRELD2, CRIM1, CRLF2, CRNN, CRTC1, CRTC2, CRTC3, CRY2, CRYL1, CRYM
- CSAG2, CSNK1D, CSNK1E, CSRNP1, CST9, CTF1, CTNNA3, CTNS, CTSC, CTSO, CTTNBP2, CUBN, CUL7, CUL9, CX3CL1, CXCL12, CXCL14, CXCL16, CXCR3, CXCR4, CYLD, CYP1B1, CYP26A1, CYP27B1, CYP27C1, CYP2A13, CYP2J2, CYP2S1, CYP3A4, CYP3A43, CYP4V2, CYP4X1, CYP51A1, CYP7B1, CYS1, DACH1, DAO, DAPP1, DAZAP1, DBN1, DCLK1, DCLRE1A, DCLRE1C, DCP1A, DCPS, DCSTAMP, DCUN1D1, DCUN1D2, DCX, DCXR
- DDAH1, DDAH2, DDC, DDN, DDR1, DDR2, DDX28, DDX39A, DDX50, DDX60, DEDD2, DEFB103B, DEFB104A, DEFB4A, DEGS2, DELE1, DENR, DEPP1, DERPC, DGKH, DGKI, DHDDS, DHRS1, DHRS11, DHRS2, DHRS3, DHRS7, DHX32, DIABLO, DIAPH1, DIAPH2, DIAPH2-AS1, DIO2, DIP2B, DLG5, DLGAP2, DLL1, DLX4, DMD, DMRT2, DMRTA1, DMRTC1, DMTN, DNAAF4, DNAJB2, DNAJB6, DNAJB9, DNAJC12, DNAJC14, DNAJC15
- DNAJC21, DNAJC30, DNAJC5, DNAJC9, DNM1L, DNMBP, DNMT1, DNMT3A, DNMT3B, DNPH1, DOC2B, DOCK1, DOCK9, DOK4, DOK5, DOK6, DPH1, DPH2, DPP4, DPT, DPYS, DRAP1, DRG1, DRG2, DSCAML1, DSE, DSG4, DSTYK, DTNB, DUOX2, DUSP1, DUSP22, DVL1P1, DYM, DYNC2LI1, DYNLRB1, DYNLRB2, DYSF, DZIP3, E2F4, E2F6, EAF1, EAF2, EAPP, EBPL, ECE1, ECHS1, EDF1, EDNRA, EED
- EFNA4, EFNB2, EGF, EGLN1, EGLN2, EHD3, EHF, EHHADH, EID2, EIF3K, EIF4EBP3, EIF4G2, EIF4H, EIF6, ELAC1, ELAC2, ELF1, ELF2, ELF3, ELF5, ELMO2, ELMOD2, EMC8, EMCN, EMILIN1, ENC1, ENOX2, ENPP6, ENTPD1, ENTPD2, ENTPD5, EOLA1, EPB41L1, EPB41L3, EPB41L4A, EPCIP, EPDR1, EPHB2, EPHB4, EPHB6, EPM2A, EPM2AIP1, EPS8, EPSTI1, ERBB2, ERBB4, ERBIN, EREG, ERLIN1, ERV3-1
- ERVFRD-1, ERVMER34-1, ERVS71-1, ERVW-1, ESCO1, ESM1, ESRRG, ETFB, ETNK1, ETNK2, ETS1, ETV1, EVA1A, EVC, EVC2, EYA1, EYA2, F2RL1, F2RL3, FA2H, FAAH, FAAH2, FADS3, FAH, FAM13A, FAM167A, FAM171A1, FAM3A, FAM3B, FAM50A, FAM53B, FARP1, FASTK, FASTKD1, FASTKD2, FASTKD3, FASTKD5, FATE1, FBLIM1, FBLN5, FBN3, FBXL2, FBXL4, FBXO17, FBXO27, FBXO44, FBXO47, FBXW4, FBXW7-AS1, FCGRT
- FCHSD2, FCRL1, FCRL3, FCRLB, FDX1, FDX2, FEM1C, FERMT1, FGD1, FGF1, FGFR3, FGFRL1, FGGY, FHIT, FHL1, FHOD3, FIBP, FILIP1, FKBP6, FKRP, FLCN, FLG, FLG2, FLNB, FLNC, FLRT1, FLRT3, FLT1, FLT3, FLT4, FLVCR1, FLVCR2, FMNL1, FMO2, FNDC3A, FNIP1, FNIP2, FOCAD, FOLH1, FOLH1B, FOLR1, FOXD2, FOXE1, FOXI1, FOXO4, FRA10AC1, FRAS1, FRK, FRMD7, FRS2
- FRZB, FTCDNL1, FTMT, FTSJ1, FUT10, FUT3, FUT6, FUT9, FXR1, FXR2, FXYD1, FXYD2, FZD1, FZD2, FZD3, FZD4, FZD6, FZD8, FZD9, G2E3, G6PC3, GABARAP, GABARAPL1, GABARAPL3, GABBR1, GADD45GIP1, GAL3ST3, GALC, GALNT11, GALNT12, GALNT15, GALNT17, GALNT3, GALNT6, GALNT7, GALNT8, GALNT9, GALR2, GANAB, GAS2, GAS2L2, GAS2L3, GAS8, GATM, GBA2, GBA3, GCKR, GCNA, GCNT3, GDF15
- GDNF, GDPD3, GEM, GET3, GGNBP2, GGT7, GIMAP6, GIMAP7, GIMAP8, GIPC2, GJC3, GJD3, GJD4, GLG1, GLI1, GLIPR1, GLIPR1L2, GLIPR2, GLIS2, GLIS3, GLOD4, GLRX2, GLS, GLS2, GLYAT, GLYATL1, GMDS, GMPR2, GNAL, GNB1L, GNE, GNG4, GNPTAB, GNRH2, GOLGA3, GOLGA8B, GPAT3, GPC3, GPC6, GPD1L, GPHB5, GPR137B, GPR17, GPR3, GPR33, GPR68, GPR78, GPR84, GPRC5A, GPRC5B
- GPRC5C, GPRC5D, GPRC6A, GPT, GPT2, GPX2, GRB10, GRB14, GRHL1, GRHL2, GRHL3, GRK5, GRN, GSDME, GSK3B, GSKIP, GSTO2, GTDC1, GTPBP2, GULP1, GYG1, GZF1, HABP4, HACD1, HACD2, HACD3, HACD4, HACE1, HADH, HAGH, HAO2, HARBI1, HARS1, HARS2, HASPIN, HAUS1, HAVCR1, HBS1L, HCAR1, HCRT, HDAC1, HDAC10, HDAC11, HDAC8, HECA, HECW1, HELB, HELZ2, HEMK2, HEY1
- HGD, HHLA2, HIBCH, HID1, HIF1A, HIF3A, HINFP, HIP1R, HIPK2, HIRA, HLCS, HLF, HLTF, HM13, HMBOX1, HMGCL, HMGCS2, HMGN3, HNF4G, HNRNPDL, HNRNPLL, HOMEZ, HOPX, HORMAD2, HPN, HPS3, HPS5, HR, HRH4, HS3ST1, HS3ST3A1, HS3ST3B1, HSD11B1, HSD11B2, HSD17B11, HSD17B13, HSD17B14, HSD17B7, HSD17B8, HSPA12A, HSPA12B, HSPB1, HTATIP2, HTD2, HTR2B, HTR3B, HTR3C, HTR3D, HTRA3, HYAL1
- HYAL3, HYOU1, ICA1, ID3, IDO2, IDS, IER3IP1, IFRD2, IFT57, IFT74, IFT81, IFT88, IGF1R, IGF2, IGF2BP1, IGF2BP2, IGFBP5, IGSF11, IGSF3, IGSF8, IKBIP, IKBKB, IKBKE, IKBKG, IKZF4, IKZF5, IL13RA1, IL15, IL17RB, IL17RC, IL17RD, IL18RAP, IL1RL1, IL22RA1, IL22RA2, IL25, IL27RA, IL31, IL34, IL37, ILDR1, ILK, INE1, INF2, ING1, ING3, INMT, INPP1, INPP5K, INSC
- INSM2, INSR, INTS6, IPMK, IPO13, IQCJ-SCHIP1, IQGAP1, IQSEC1, IQSEC2, IRAK2, IRF2BPL, IRX2-DT, ISCA1, ISCU, ISM2, ITGA11, ITGA6, ITGB8, ITPK1, ITPKC, ITSN1, IYD, JADE1, JAG2, JAKMIP2, JAM3, JMJD6, JPT2, KAAG1, KANK1, KANK2, KANK3, KANK4, KAT14, KCMF1, KCNA10, KCNA4, KCNA7, KCNAB3, KCNB1, KCND2, KCND3, KCNE1, KCNE2, KCNE3, KCNE4, KCNF1, KCNG1, KCNG2, KCNH5
- KCNIP1, KCNJ1, KCNJ10, KCNJ13, KCNJ16, KCNJ2, KCNK1, KCNK10, KCNK15, KCNK2, KCNK3, KCNK5, KCNK6, KCNK9, KCNMB2, KCNMB3, KCNQ1, KCNV2, KCTD1, KDM3B, KDSR, KHDC4, KHDRBS2, KHK, KIAA1549, KIF16B, KIF1B, KIF20B, KIF2B, KIF2C, KIF4A, KIF5C, KIF7, KIRREL1, KIRREL3, KISS1R, KL, KLF15, KLK1, KLK14, KLK15, KLK6, KLK7, KLK8, KLRF1, KMO, KMT2B, KMT2C, KMT2E, KPNA4
- KRBOX4, KRTCAP2, KSR2, KYNU, LAMA2, LAMA4, LAMA5, LAMP2, LAMTOR5, LANCL1, LAPTM5, LARS2, LATS1, LBH, LCLAT1, LDAF1, LDB1, LDHD, LDLRAD3, LDLRAP1, LEMD2, LEPR, LEPROT, LETMD1, LGALS1, LGMN, LGR4, LHFPL6, LHPP, LIMA1, LIN7A, LINC-PINT, LIPA, LIPG, LIPH, LIPT1, LLGL1, LMAN2L, LNPEP, LNX1, LONP2, LOX, LOXL3, LPAR1, LPAR2, LPAR3, LPGAT1, LPIN2, LRP10, LRP12
- LRPPRC, LRR1, LRRC1, LRRC8A, LRRK2, LST1, LTF, LTO1, LUC7L3, LXN, LY6E, LY6G6D, LYN, LZIC, LZTFL1, LZTS1, MACF1, MADCAM1, MAFF, MAFIP, MAGI1, MAGT1, MAK, MAL2, MANBA, MANEA, MAOA, MAP1S, MAP3K11, MAP3K12, MAP3K7, MAP4K1, MAP4K3, MAPK10, MAPK11, MAPK13, MAPK14, MAPK15, MAPK6, MAPK7, MAPKBP1, MARCO, MARK2, MARK4, MAT2A, MAX, MAZ, MBD2, MBD5, MBNL1
- MBNL2, MBTPS2, MCCD1, MCF2, MCM8, MCPH1, MDGA1, MDS2, MECR, MED13L, MED15, MED25, MED30, MEFV, MELK, MEPCE, MERTK, MET, METRNL, MFF, MFN1, MFN2, MFSD10, MGLL, MGST3, MIA2, MIB2, MICA, MICAL1, MICB, MID1, MIEF1, MINDY3, MINPP1, MIOX, MIPOL1, MLF1, MLST8, MLX, MLXIPL, MLYCD, MMEL1, MMP15, MMP21, MMP24, MMP28, MOCS2, MOGAT2, MOK, MOXD1
- MPDZ, MPLKIP, MPV17, MPV17L, MPZL1, MRC2, MRPL28, MRPL41, MRPL43, MRPS30, MRTFA, MSL3, MSLN, MSMB, MSRB2, MT-RNR2, MTA1, MTERF3, MTMR12, MTMR14, MTMR4, MTR, MTRNR2L1, MTRNR2L2, MTRNR2L3, MTRNR2L4, MTRNR2L8, MTRNR2L9, MTTP, MUC20, MUCL3, MUL1, MVD, MXI1, MXRA5, MYCBP, MYCNOS, MYH14, MYH7B, MYH9, MYO15A, MYO15B, MYO1E, MYO3B, MYO7A, MYOF, MYRIP, N4BP1, NAA80, NAAA
- NAALADL2, NAGLU, NAGS, NAPEPLD, NAPSA, NAT8, NAV2, NAXE, NBEA, NBEAL1, NCKIPSD, NCOA3, NDEL1, NDFIP1, NDFIP2, NDN, NDOR1, NDRG1, NDRG2, NDST3, NDUFA13, NDUFAF6, NEDD4L, NEDD9, NEIL2, NEK1, NEK4, NEK7, NEK9, NELFA, NELFB, NELFCD, NELFE, NEU1, NEU3, NEU4, NFATC3, NFATC4, NFE2L2, NFE2L3, NFKBIZ, NHERF1, NHERF4, NHLRC2, NHP2, NHS, NHSL1, NICN1, NICOL1, NID2
- NINJ2, NINL, NIPSNAP3A, NIT1, NIT2, NKD1, NKD2, NKG7, NKRF, NLRP2, NLRP2B, NME6, NMI, NMNAT1, NMNAT3, NMRK2, NMT1, NNMT, NNT, NOC3L, NOD1, NOL3, NONO, NOP53, NOS1, NOS3, NOSTRIN, NOTCH2, NOTCH4, NOX4, NOXA1, NOXO1, NPBWR1, NPC1L1, NPC2, NPFFR2, NPHP1, NPHP3, NPHP4, NPL, NPLOC4, NPNT, NPRL2, NPSR1, NPY4R, NR1H3, NR2F6, NR3C1, NR3C2, NRG1
- NRG3, NRP1, NRXN3, NSD1, NSDHL, NSMF, NT5C1A, NT5C1B, NT5M, NTN4, NTRK2, NUAK1, NUBPL, NUCB1, NUDC, NUDT16, NUDT21, NUDT3, NUDT4, NUDT6, NUDT7, NUFIP1, NUP133, NUP155, NUP210, NUP214, NUPR1, NXPH2, NYX, OCC1, OCLN, OCRL, ODAD1, OGFR, OMA1, OPA3, OPTN, ORMDL1, ORMDL2, ORMDL3, OSBPL11, OSBPL3, OSGEP, OSGIN1, OTOF, OTOGL, OTUD7B, OXCT1, OXER1, OXGR1
- P2RY13, P2RY14, P2RY2, P2RY8, P3H2, P3H4, P4HA1, P4HTM, PA2G4, PAAF1, PACRG, PACSIN3, PAFAH1B3, PAIP2B, PAK1IP1, PALLD, PALS1, PANK1, PAPPA, PAPPA-AS1, PAPPA2, PAPSS1, PAQR5, PAQR8, PARD3B, PARD6A, PARK7, PARM1, PARP10, PARP2, PARP3, PARP4, PARVA, PBX1, PCDH15, PCGF2, PCK1, PCNT, PCSK6, PCTP, PDCD5, PDE1A, PDE1C, PDE2A, PDE9A, PDGFB, PDGFC, PDGFD, PDIK1L, PDK2
- PDLIM1, PDPN, PDS5A, PEAR1, PEG10, PELI3, PER1, PER2, PEX26, PEX5, PFN2, PGAP6, PGLYRP1, PGM3, PGM5, PGRMC1, PHEX, PHF1, PHF19, PHF20, PHF21A, PHF7, PHYH, PI4K2A, PIANP, PID1, PIK3C2A, PIK3C2B, PIK3C2G, PIK3R1, PIK3R3, PIM3, PIN4, PINK1, PIP4K2B, PIP5K1A, PIP5K1B, PIPOX, PKD1L2, PKD2L2, PKHD1, PKN1, PLA1A, PLA2G12A, PLA2G12B, PLA2G15, PLA2G1B, PLA2G2A, PLA2G2F, PLA2G3
- PLA2R1, PLAAT2, PLAG1, PLCD1, PLCH2, PLCL1, PLCXD3, PLEKHA1, PLEKHA2, PLEKHA4, PLEKHA5, PLEKHA6, PLEKHF1, PLEKHG4, PLEKHG5, PLEKHG6, PLEKHH2, PLEKHM1, PLEKHO1, PLIN5, PLK2, PLK3, PLPP4, PLPP6, PLPPR5, PLS1, PLSCR1, PLSCR3, PLSCR4, PLTP, PLVAP, PLXNA1, PLXNB3, PLXND1, PMF1, PMS2P1, PMS2P2, PMVK, PNISR, PNKP, PNMA3, PNN, PNO1, PNPLA4, PNPLA6, PNPLA8, PODN, PODXL2, POFUT1, POGLUT1
- POLE3, POLK, POLR1F, POLR2M, POMGNT2, POMK, POMT1, PON1, PORCN, POSTN, POU5F2, PPARA, PPARGC1A, PPIAL4A, PPIC, PPIE, PPIL2, PPIL4, PPM1L, PPOX, PPP1R10, PPP1R12B, PPP1R14D, PPP1R8, PPP2R3A, PPP2R5C, PPP6C, PPP6R2, PPP6R3, PPRC1, PRADC1, PRAP1, PRCP, PRDM16, PRELID1, PREPL, PREX2, PRG2, PRG4, PRICKLE1, PRKACB, PRKCZ, PRLR, PRMT6, PROCR, PRODH, PROM1, PROM2, PROX1, PRPF3
- PRPF40B, PRR5, PRRC1, PRRG2, PRRG3, PRRG4, PRSS8, PSAT1, PSEN2, PSENEN, PSMD2, PSMD9, PSPC1, PTCH1, PTEN, PTGDS, PTGER1, PTGER3, PTGER4, PTGES2, PTGR1, PTH1R, PTH2, PTK2B, PTK6, PTK7, PTOV1, PTPN13, PTPRK, PTPRQ, PTPRR, PTPRU, PUF60, PUM1, PUM2, PWP1, PXDN, PXYLP1, PYCARD, QRFPR, QSOX1, QSOX2, RAB11FIP5, RAB13, RAB27A, RAB28, RAB2B, RAB31, RAB32, RAB3IP
- RAB40AL, RAB41, RAB43, RABAC1, RAI14, RALGPS1, RALY, RAP1GAP, RAP2C, RAPGEF2, RAPGEF6, RARRES2, RASD1, RASGRF2, RASGRP2, RASSF6, RBAK, RBBP6, RBM11, RBM14, RBM23, RBM39, RBM4, RBM4B, RBMS3, RBP5, RBP7, RBPMS, RCAN2, RDH10, RDH11, RDH12, RECQL, REEP2, REG3G, RELL2, RELT, REM1, REPS2, RERG, RGCC, RGL1, RHBDF1, RHBDL1, RHBG, RHCG, RHEX, RHOBTB1, RHOT2, RHPN2
- RIC1, RIDA, RILPL1, RIN2, RIOX2, RIPK2, RIPK3, RNASE7, RNF11, RNF135, RNF139, RNF141, RNF167, RNF183, RNF34, RNFT1, RNGTT, RNLS, RNPC3, ROR1, RP1, RPAIN, RPGR, RPGRIP1L, RPH3AL, RPL17, RPS24, RPS6KA5, RPS6KC1, RPTOR, RRAD, RRAS2, RREB1, RSC1A1, RSF1, RSPH14, RTKN, RTN4IP1, RTN4R, RTN4RL1, RTN4RL2, RTP3, RUFY1, RWDD3, RXFP1, RXFP2, RXFP4, RXRA, RYR3, S100A14
- S1PR3, SACM1L, SALL1, SALL2, SAMD11, SAP30, SAP30L, SAPCD2, SARDH, SARM1, SARNP, SATB2, SCARF2, SCD5, SCG3, SCGB1D1, SCGB1D2, SCGB2A1, SCHIP1, SCMH1, SCN1B, SCNN1A, SCNN1B, SCNN1G, SCRIB, SDAD1, SDCBP2, SEC61A1, SELENBP1, SELENOI, SELENOP, SEMA3F, SEMA4D, SEMA7A, SENP8, SEPSECS, SEPTIN10, SEPTIN4, SEPTIN9, SERBP1, SERPINA2, SERPINA5, SERPINB6, SF1, SFTA2, SFTA3, SFXN1, SFXN2, SGCA, SGCB
- SGK1, SGK2, SGMS1, SGMS2, SGPP1, SGPP2, SH3BGRL2, SH3BGRL3, SH3BP2, SH3D19, SH3GLB1, SHARPIN, SHOX, SHPK, SHROOM2, SHROOM4, SIGIRR, SIKE1, SIL1, SIRPA, SIRPG, SIRT2, SLA, SLC10A2, SLC10A4, SLC10A6, SLC10A7, SLC12A1, SLC12A3, SLC12A6, SLC12A7, SLC12A9, SLC13A1, SLC13A2, SLC13A3, SLC15A2, SLC15A4, SLC16A10, SLC16A12, SLC16A5, SLC16A7, SLC17A2, SLC17A3, SLC17A4, SLC17A5, SLC19A2, SLC19A3, SLC1A5, SLC22A1, SLC22A12
- SLC22A15, SLC22A16, SLC22A2, SLC22A24, SLC22A3, SLC22A4, SLC22A5, SLC22A6, SLC22A7, SLC22A8, SLC23A1, SLC25A10, SLC25A12, SLC25A13, SLC25A15, SLC25A19, SLC25A24, SLC25A26, SLC25A28, SLC25A33, SLC25A39, SLC26A1, SLC26A11, SLC26A4, SLC26A6, SLC27A2, SLC27A4, SLC27A6, SLC28A1, SLC28A2, SLC28A3, SLC29A1, SLC29A2, SLC29A4, SLC2A12, SLC2A14, SLC2A2, SLC2A4RG, SLC2A5, SLC30A5, SLC30A6, SLC33A1, SLC34A1, SLC34A2, SLC34A3, SLC35D2, SLC35F6, SLC36A2, SLC37A1, SLC37A2
- SLC37A3, SLC37A4, SLC38A4, SLC39A4, SLC39A5, SLC39A6, SLC39A9, SLC3A1, SLC3A2, SLC41A1, SLC43A1, SLC43A2, SLC45A1, SLC46A1, SLC47A1, SLC47A2, SLC48A1, SLC4A11, SLC4A2, SLC4A7, SLC4A9, SLC51A, SLC51B, SLC5A10, SLC5A11, SLC5A4, SLC5A6, SLC5A9, SLC67A1, SLC67A1-AS, SLC6A12, SLC6A13, SLC6A18, SLC6A19, SLC6A20, SLC6A6, SLC6A8, SLC6A9, SLC7A10, SLC7A13, SLC7A2, SLC7A5, SLC7A6, SLC7A7, SLC7A8, SLC7A9, SLC8A1, SLC9A1, SLC9A2, SLC9A8
- SLC9A9, SLCO1A2, SLCO1B1, SLCO2A1, SLCO2B1, SLCO4A1, SLCO4C1, SLF2, SLIT1, SLIT2, SMAD9, SMARCA1, SMARCC1, SMARCD1, SMARCD3, SMIM26, SMN1, SMR3B, SNAI1, SNAI2, SNAP29, SNCG, SNTA1, SNURF, SNX21, SOCS2, SOCS3, SOD3, SORCS2, SORD, SORT1, SOST, SOSTDC1, SOX11, SOX12, SOX13, SOX17, SOX18, SP110, SP140, SPAG1, SPAG16, SPAG8, SPARCL1, SPAST, SPATA13, SPATA9, SPDYA, SPDYC, SPEN
- SPG21, SPHK1, SPIN2B, SPINK5, SPINT2, SPON1, SPTBN1, SPTBN2, SPTBN5, SPTLC3, SPX, SRGAP1, SRGAP3, SRPK1, SRPK2, SRPX, SRR, SRSF7, SRSF9, SRXN1, SSBP3, SSC5D, SSTR2, SSTR4, SSX1, SSX2, SSX2IP, ST18, ST20, ST3GAL1, ST3GAL2, ST3GAL4, ST6GALNAC2, ST6GALNAC3, ST6GALNAC6, ST8SIA2, ST8SIA4, STAR, STARD8, STAT3, STAU1, STBD1, STC1, STC2, STEAP2, STH, STK10, STK17A, STK17B, STK33
- STK39, STK40, STT3A, STT3B, STUB1, STX3, STX7, STX8, STXBP2, STXBP5L, STXBP6, SUCLG2, SUCNR1, SUFU, SUGCT, SUGP1, SUGP2, SULF1, SULF2, SULT1A3, SULT1C2, SULT1C4, SULT1E1, SULT2A1, SULT4A1, SULT6B1, SUMF1, SUMF2, SUPT20H, SUPT3H, SUSD2, SUSD4, SWAP70, SYAP1, SYBU, SYF2, SYNCRIP, SYNE1, SYNE2, SYT10, SYT13, SYT17, SYTL1, SYVN1, TAAR1, TAAR8, TAOK3, TAX1BP3, TBC1D2, TBC1D23
- TBC1D3, TBC1D4, TBC1D7, TBC1D8B, TBKBP1, TBRG4, TBX2, TBX6, TBXAS1, TCF20, TCF23, TCHP, TCTA, TDRD3, TEK, TENM2, TESK1, TFAP2D, TFCP2, TFDP1, TFDP2, TFEC, TGFBI, TGIF2, TGOLN2, TGS1, THAP1, THAP3, THEM4, THUMPD2, TIA1, TIAL1, TIMELESS, TIMM10, TIMM10B, TIMM13, TIMM17B, TIMM50, TIMM8A, TIMM8B, TIMM9, TINAGL1, TINF2, TIRAP, TJP2, TLCD3A, TLE5, TLK1, TLK2, TM7SF2
- TM7SF3, TM9SF1, TM9SF2, TMCO1, TMEM115, TMEM174, TMEM183BP, TMEM184C, TMEM192, TMEM204, TMEM205, TMEM260, TMPRSS9, TMX1, TMX3, TNFRSF10D, TNFRSF11B, TNFRSF12A, TNFRSF21, TNFSF12, TNFSF14, TNFSF15, TNFSF18, TNFSF9, TNIP3, TNK1, TNKS2, TNS2, TNS3, TOP2A, TOP2B, TOP3B, TOPBP1, TOPORS, TOR1A, TOR1AIP1, TP63, TP73, TPCN1, TPCN2, TPD52, TPK1, TPR, TPRA1, TPST1, TPT1, TRA2B, TRAF6, TRAF7, TRAP1
- TRAPPC2, TRAPPC2B, TRAPPC9, TREH, TRIB3, TRIM33, TRIM36, TRIM39, TRIM7, TRIP10, TRIP11, TRIP6, TRMU, TRPC4, TRPM3, TRPM5, TRPM6, TRPS1, TRPV5, TRPV6, TRUB1, TSC1, TSC2, TSC22D3, TSFM, TSG101, TSGA10, TSPOAP1, TSPYL1, TSSC4, TSTD1, TTBK1, TTC28, TTLL3, TTYH3, TULP4, TUSC2, TUSC3, TWNK, TXLNA, TXLNG, TXNRD1, TXNRD2, UACA, UBD, UBE2I, UBE2V1, UBE3C, UBL5, UBOX5
- UBQLN1, UBQLN4, UBR1, UBR2, UBR5, UBXN4, UFD1, UGGT1, UGGT2, UGP2, UGT1A1, UGT1A10, UGT1A3, UGT1A4, UGT1A5, UGT1A6, UGT1A7, UGT1A8, UGT1A9, UGT2B17, UGT2B28, UHMK1, ULK1, ULK3, UMOD, UMODL1, UNC13D, UNC5B, UNC5C, UNC5CL, UNC80, UNC93B1, UPP2, UQCC2, UQCRC1, USH1C, USH2A, USHBP1, USP15, USP16, USP21, USP25, USP30, USP51, UTRN, UVRAG, UXT, VASH1, VASN, VEZF1
- VHL, VIPR1, VKORC1, VLDLR, VN1R1, VNN1, VPS13A, VPS13B, VPS25, VPS29, VPS35, VPS37A, VPS39, VPS45, VSX1, VTCN1, WASF1, WBP1, WDR36, WDR73, WFDC12, WFIKKN1, WFIKKN2, WFS1, WHAMM, WIPF1, WIPF2, WNK1, WNK3, WNK4, WNT11, WNT16, WNT2B, WNT7A, WNT7B, WT1, WWC1, WWP1, WWP2, WWTR1, XK, XPNPEP1, XPNPEP2, XPO1, XPO5, XPR1, XRN2, XYLT1, XYLT2, YEATS4
- YWHAQ, YY2, ZACN, ZBTB16, ZBTB34, ZC3H12A, ZC3HC1, ZC4H2, ZDHHC1, ZDHHC15, ZDHHC17, ZDHHC3, ZDHHC9, ZFAND5, ZFAND6, ZFAT, ZFP42, ZFR, ZFYVE16, ZFYVE19, ZHX3, ZKSCAN4, ZMPSTE24, ZMYM4, ZMYM6, ZMYND19, ZNF107, ZNF133, ZNF136, ZNF140, ZNF146, ZNF169, ZNF174, ZNF185, ZNF195, ZNF205, ZNF22, ZNF236, ZNF263, ZNF264, ZNF268, ZNF284, ZNF320, ZNF324, ZNF354A, ZNF354C, ZNF365, ZNF396, ZNF397, ZNF41
- ZNF423, ZNF461, ZNF468, ZNF622, ZNF641, ZNF649, ZNF653, ZNRF2, ZPLD1, ZSCAN31, ZXDA, ZXDB, ZXDC